Mipol1 (MGI:MGI:1920740)
Organism: Mus musculus
Type: Gene Ontology causal activity model

Annotated activities:
- Mipol1 has no recorded biological process [no data found: GO_REF:0000015]
Other statements:
- Mipol1 (located in nucleus) [sequence orthology: GO_REF:0000008]